Participants:
- (R)-lipoate (inside): CHEBI:83088; formula C8H13O2S2, charge -1; SMILES O=C([O-])CCCC[C@@H]1CCSS1
- (R)-lipoate (outside): CHEBI:83088; formula C8H13O2S2, charge -1; SMILES O=C([O-])CCCC[C@@H]1CCSS1
Reaction SMILES (left to right): O=C([O-])CCCC[C@@H]1CCSS1>>O=C([O-])CCCC[C@@H]1CCSS1
Status: approved, transport across a membrane, chemically balanced.

Literature: PMID:8002607

These participants make up RHEA:29755: (R)-lipoate(in) = (R)-lipoate(out)
Cross-references: EcoCyc TRANS-RXN0-278; MetaCyc TRANS-RXN0-278
Comment: In E. coli, growth on lipoate has been observed [PMID: 8002607].
